p73 transcription factor network

Organism: Homo sapiens
Source: NCI-Nature Pathway Interaction Database p73pathway

Outcomes:
- apoptosis: activators (+): TAp73a (tetramer)/BUB3
- apoptosis: activators (+): TAp73a (tetramer) {form 7}

Steps (the source gives no order; links and order are inferred where one step's product is used by another):

Step 1
Inputs: TAp73a (tetramer) {form 4}
Outputs: TAp73a (tetramer) {form 6}
Location: nucleus
Catalysed by: c-Abl (ABL1)
Activators (+): the process DNA damage
Where:
  TAp73a (tetramer) {form 4} = complex of 4 TAp73a (TP73)
  TAp73a (tetramer) {form 6} = complex of 4 TAp73a (TP73) {O4'-phospho-L-tyrosine at 99}
Evidence (PubMed): 10391251, 10391249, 10391250
Followed by: step 5, step 2

Step 2
Inputs: TAp73a (tetramer) {form 6}
Outputs: TAp73a (tetramer) {active}
Location: nucleus
Catalysed by: PIN1
Where:
  TAp73a (tetramer) {active} = complex of 4 TAp73a (TP73) {O4'-phospho-L-tyrosine at 99}
Evidence (PubMed): 15175157
Followed by: step 3, step 4

Step 3
Inputs: TAp73a (tetramer) {active}
Outputs: TAp73a (tetramer) {form 3}
Location: nucleus
Catalysed by: p300 (EP300)
Inhibitors (-): SIRT1
Where:
  TAp73a (tetramer) {form 3} = complex of 4 TAp73a (TP73) {N-acetylated L-lysine at 321, N-acetylated L-lysine at 327, N-acetylated L-lysine at 331}
Evidence (PubMed): 16998810, 15175157, 10648616, 11804596
Followed by: step 9

Step 4: Gene expression
Product: PIG3 (TP53I3)
Activators (+): TAp73a (tetramer) {active} [nucleus]
Evidence (PubMed): 15175157, 12213815

Step 5: Complex assembly
Inputs: BUB1/BUB3 + TAp73a (tetramer) {form 6} [nucleus]
Outputs: TAp73a (tetramer)/BUB3 [nucleus] + BUB1
Where:
  BUB1/BUB3 = complex of BUB1, BUB3 {O-phospho-L-serine at 19}
  TAp73a (tetramer)/BUB3 = complex of 4 TAp73a (TP73) {O4'-phospho-L-tyrosine at 99}, BUB3 {O-phospho-L-serine at 19}
Evidence (PubMed): 20057499
Followed by: apoptosis

Step 6: Gene expression
Product: PML
Activators (+): p300 (EP300) | TAp73a (tetramer) {form 4} [nucleus] | PML/YAP1
Where:
  PML/YAP1 = complex of PML, YAP1
Evidence (PubMed): 19111660
Followed by: step 7

Step 7: Complex assembly
Inputs: TAp73a (tetramer) {form 4} [nucleus] + PML
Outputs: TAp73a (tetramer)/PML [nuclear body]
Where:
  TAp73a (tetramer)/PML = complex of PML, 4 TAp73a (TP73)
Evidence (PubMed): 15184504
Followed by: step 8

Step 8: Complex assembly
Inputs: TAp73a (tetramer)/PML [nuclear body]
Outputs: TAp73a (tetramer) {form 3} [nucleus] + PML
Catalysed by: p300 (EP300)
Inhibitors (-): SIRT1
Evidence (PubMed): 16998810, 10648616, 15184504, 11804596
Followed by: step 9, step 7

Step 9: Gene expression
Product: p53AIP1 (TP53AIP1)
Activators (+): TAp73a (tetramer) {form 3} [nucleus]
Evidence (PubMed): 11804596

Step 10: Gene expression
Product: MDM2
Activators (+): TAp73a (tetramer) {form 4} [nucleus]
Evidence (PubMed): 10435630, 21459846
Followed by: step 17

Step 11: Complex assembly
Inputs: MYC + TAp73a (tetramer) {form 4} [nucleus] + MM1 (PFDN5)
Outputs: TAp73a (tetramer)/MM1 [nucleus] + TAp73a (tetramer)/MYC [nucleus]
Where:
  TAp73a (tetramer)/MM1 = complex of MM1 (PFDN5), 4 TAp73a (TP73)
  TAp73a (tetramer)/MYC = complex of MYC, 4 TAp73a (TP73)
Evidence (PubMed): 11844794
Followed by: step 12

Step 12: Gene expression
Product: p21CIP1 (CDKN1A)
Activators (+): TAp73a (tetramer) {form 4} [nucleus]
Inhibitors (-): TAp73a (tetramer)/MYC [nucleus]
Evidence (PubMed): 10435630, 12213815, 11844794, 11804596

Step 13
Inputs: TAp73a (tetramer) {form 4}
Outputs: TAp73a (tetramer) {form 7}
Location: nucleus
Catalysed by: CHK1 (CHEK1)
Where:
  TAp73a (tetramer) {form 7} = complex of 4 TAp73a (TP73) {O-phospho-L-serine at 47}
Evidence (PubMed): 14585975
Followed by: apoptosis

Step 14
Inputs: TAp73a (tetramer) {form 4}
Outputs: TAp73a (tetramer) {form 5}
Location: nucleus
Catalysed by: PLK3
Where:
  TAp73a (tetramer) {form 5} = complex of 4 TAp73a (TP73) {phosphorylated residue}
Evidence (PubMed): 19490146
Followed by: step 15

Step 15
Inputs: TAp73a (tetramer) {form 4} + TAp73a (tetramer) {form 5}
Outputs: TAp73a (tetramer) {form 2} + TAp73a (tetramer) {form 5}
Location: nucleus
Catalysed by: ITCH
Where:
  TAp73a (tetramer) {form 2} = complex of 4 TAp73a (TP73) {ubiquitination}
Evidence (PubMed): 15678106, 15184504

Step 16: Gene expression
Product: MDM2
Activators (+): TAp73b (tetramer) [nucleus]
Where:
  TAp73b (tetramer) = complex of 4 TAp73b (TP73)
Evidence (PubMed): 10435630, 21459846
Followed by: step 17

Step 17: Complex assembly
Inputs: TAp73b (tetramer) [nucleus] + MDM2 + TIP60 (KAT5)
Outputs: TAp73b (tetramer)/MDM2/TIP60 {inactive} [nucleus]
Where:
  TAp73b (tetramer)/MDM2/TIP60 {inactive} = complex of MDM2, TIP60 (KAT5), 4 TAp73b (TP73)
Evidence (PubMed): 18499675

Step 18: Gene expression
Product: RNF43
Activators (+): TAp73a (tetramer) {form 4} [nucleus]
Evidence (PubMed): 21459846

Step 19: Gene expression
Product: NEDD4-2 (NEDD4L)
Activators (+): TAp73a (tetramer) {form 4} [nucleus]
Evidence (PubMed): 21459846

Step 20: Gene expression
Product: BIM (BCL2L11)
Activators (+): TAp73a (tetramer) {form 4} [nucleus]
Evidence (PubMed): 20010785, 20921405

Step 21: Gene expression
Product: NDUFS2
Activators (+): TAp73b (tetramer) [nucleus]
Evidence (PubMed): 21459846

Step 22: Gene expression
Product: PAI-1 (SERPINE1)
Activators (+): TAp73a (tetramer) {form 4} [nucleus]
Evidence (PubMed): 21459846

Step 23: Complex assembly
Inputs: RACK1 + TAp73a (tetramer) {form 4} [nucleus] + RB1
Outputs: TAp73a (tetramer)/RACK1 {inactive} [nucleus] + RACK1/RB1
Where:
  TAp73a (tetramer)/RACK1 {inactive} = complex of RACK1, 4 TAp73a (TP73)
  RACK1/RB1 = complex of RACK1, RB1
Evidence (PubMed): 12761493

Step 24: Gene expression
Product: GRAMD4
Activators (+): the process DNA damage | TAp73b (tetramer) [nucleus]
Evidence (PubMed): 21127500

Step 25: Gene expression
Product: RAD51
Activators (+): dNp73b (tetramer) [nucleus]
Where:
  dNp73b (tetramer) = complex of 4 dNp73b (TP73)
Evidence (PubMed): 19816568

Step 26: Gene expression
Product: dNp63a (TP63)
Activators (+): dNp73a (tetramer) {form 1} [nucleus]
Where:
  dNp73a (tetramer) {form 1} = complex of 4 dNp73a (TP73)
Evidence (PubMed): 16931914

Step 27: Gene expression
Product: BAK (BAK1)
Activators (+): the process DNA damage | TAp73a (tetramer) {form 4} [nucleus]
Inhibitors (-): dNp73a (tetramer) {form 1} [nucleus]
Evidence (PubMed): 21233848

Step 28: Gene expression
Product: dNp73a (TP73)
Activators (+): TAp73b (tetramer) [nucleus]
Evidence (PubMed): 11909952

Step 29: Gene expression
Product: Caspase 2s (CASP2)
Activators (+): TAp73b (tetramer) [nucleus]
Evidence (PubMed): 18611950

Step 30: Gene expression
Product: NEEP21 (NSG1)
Activators (+): the process DNA damage | TAp73a (tetramer) {form 4} [nucleus]
Evidence (PubMed): 20878061

Step 31: Gene expression
Product: 14-3-3 S (SFN)
Activators (+): TAp73a (tetramer) {form 4} [nucleus]
Evidence (PubMed): 12213815, 21459846

Step 32: Gene expression
Product: A1AT (SERPINA1)
Activators (+): TAp73a (tetramer) {form 4} [nucleus]
Evidence (PubMed): 12213815

Step 33: Gene expression
Product: IL1RAP
Activators (+): TAp73a (tetramer) {form 4} [nucleus]
Evidence (PubMed): 21459846

Step 34: Gene expression
Product: BAX
Activators (+): TAp73a (tetramer) {form 4} [nucleus]
Inhibitors (-): RelA
Evidence (PubMed): 18034190

Step 35: Gene expression
Product: TRKA (NTRK1)
Inhibitors (-): the process histone deacetylase activity | dNp73b (tetramer) [nucleus]
Evidence (PubMed): 17353261

Step 36: Gene expression
Product: DCP1B
Activators (+): TAp73b (tetramer) [nucleus]
Evidence (PubMed): 21459846

Step 37: Gene expression
Product: GLX2 (HAGH)
Activators (+): TAp73b (tetramer) [nucleus]
Evidence (PubMed): 16831876

Step 38: Gene expression
Product: dNp73a (TP73)
Activators (+): TAp73a (tetramer) {form 4} [nucleus]
Evidence (PubMed): 11909952

Step 39: Gene expression
Product: PUMA (BBC3)
Activators (+): SP1 | TAp73b (tetramer) [nucleus]
Evidence (PubMed): 18579560, 14634023

Step 40: Complex assembly
Inputs: Amphiphysin IIB (BIN1) + TAp73b (tetramer) [nucleus]
Outputs: TAp73b (tetramer)/Amphiphysin IIB [nucleus]
Where:
  TAp73b (tetramer)/Amphiphysin IIB = complex of Amphiphysin IIB (BIN1), 4 TAp73b (TP73)
Evidence (PubMed): 11709703

Step 41: Gene expression
Product: FLOT2
Activators (+): TAp73b (tetramer) [nucleus]
Evidence (PubMed): 18296650

Step 42: Gene expression
Product: FASN
Activators (+): TAp73a (tetramer) {form 4} [nucleus]
Evidence (PubMed): 16582625

Step 43
Inputs: TAp73a (tetramer) {form 4}
Outputs: TAp73a (tetramer) {inactive}
Location: nucleus
Catalysed by: UFD2a (UBE4B)
Where:
  TAp73a (tetramer) {inactive} = complex of 4 TAp73a (TP73)
Evidence (PubMed): 16170377

Step 44: Gene expression
Product: PAP-2a (PLPP1)
Activators (+): TAp73b (tetramer) [nucleus]
Evidence (PubMed): 17169329

Step 45
Inputs: dNp73a (tetramer) {form 1}
Outputs: dNp73a (tetramer) {form 2}
Location: nucleus
Catalysed by: PIRH2 (RCHY1)
Where:
  dNp73a (tetramer) {form 2} = complex of 4 dNp73a (TP73) {ubiquitination}
Evidence (PubMed): 20615966

Step 46: Gene expression
Product: Cyclin B1 (CCNB1)
Inhibitors (-): TAp73b (tetramer) [nucleus] | SP1
Evidence (PubMed): 15737644

Step 47: Complex assembly
Inputs: PKACB (PRKACB) + TAp73a (tetramer) {form 4} [nucleus]
Outputs: TAp73a (tetramer)/PKACB {inactive} [nucleus]
Where:
  TAp73a (tetramer)/PKACB {inactive} = complex of 4 TAp73a (TP73), PKACB (PRKACB)
Evidence (PubMed): 15723830

Step 48: Gene expression
Product: HEY2
Activators (+): TAp73a (tetramer) {form 4} [nucleus]
Evidence (PubMed): 21074438

Step 49: Transport with reaction
Inputs: TAp73b (tetramer) [nucleus]
Outputs: TAp73b (tetramer) {inactive, form 2} [cytoplasm]
Catalysed by: WWOX {O4'-phospho-L-tyrosine at 34}
Where:
  TAp73b (tetramer) {inactive, form 2} = complex of 4 TAp73b (TP73)
Evidence (PubMed): 15070730

Step 50: Gene expression
Product: p21CIP1 (CDKN1A)
Activators (+): TAp73b (tetramer) [nucleus]
Evidence (PubMed): 10435630, 12213815, 21459846

Step 51
Inputs: TAp73a (tetramer) {form 4}
Outputs: TAp73a (tetramer) {form 5}
Location: nucleus
Catalysed by: p38alpha-beta-active (MAPK14) {active}
Where:
  p38alpha-beta-active (MAPK14) {active} = any of p38 alpha (MAPK14) {active, O-phospho-L-threonine at 180, O4'-phospho-L-tyrosine at 182}, p38 beta (MAPK11) {active, O-phospho-L-threonine at 180, O4'-phospho-L-tyrosine at 182}
Evidence (PubMed): 11840343, 15184504

Step 52: Gene expression
Product: FAS
Activators (+): TAp73a (tetramer) {form 4} [nucleus]
Evidence (PubMed): 21459846

Step 53: Gene expression
Product: DCP1B
Activators (+): TAp73a (tetramer) {form 4} [nucleus]
Evidence (PubMed): 21459846

Step 54: Gene expression
Product: FAS
Activators (+): TAp73b (tetramer) [nucleus]
Evidence (PubMed): 21459846

Step 55: Gene expression
Product: TRKA (NTRK1)
Inhibitors (-): the process histone deacetylase activity | dNp73a (tetramer) {form 1} [nucleus]
Evidence (PubMed): 17353261

Step 56: Gene expression
Product: AFP
Inhibitors (-): TAp73a (tetramer) {form 4} [nucleus]
Evidence (PubMed): 20564353

Step 57: Gene expression
Product: IL4R
Activators (+): the process DNA damage | TAp73b (tetramer) [nucleus]
Evidence (PubMed): 14678968

Step 58: Gene expression
Product: S100A2
Activators (+): TAp73a (tetramer) {form 4} [nucleus]
Evidence (PubMed): 12213815

Step 59: Complex assembly
Inputs: TAp73a (tetramer) {form 4} [nucleus] + WT1
Outputs: TAp73a (tetramer)/WT1 {inactive} [nucleus]
Where:
  TAp73a (tetramer)/WT1 {inactive} = complex of 4 TAp73a (TP73), WT1
Evidence (PubMed): 10744705

Step 60
Inputs: TAp73b (tetramer)
Outputs: TAp73b (tetramer) {inactive, form 1}
Location: nucleus
Catalysed by: Cyclin B/CDK1-2
Where:
  TAp73b (tetramer) {inactive, form 1} = complex of 4 TAp73b (TP73) {O-phospho-L-threonine at 86}
  Cyclin B/CDK1-2 = complex of CDK1-2, Cyclin E
  CDK1-2 = any of CDK1, CDK2
  Cyclin E = any of Cyclin E1 (CCNE1), Cyclin E2 (CCNE2)
Evidence (PubMed): 12920125, 12676926

Step 61: Gene expression
Product: GRAMD4
Activators (+): the process DNA damage | TAp73a (tetramer) {form 4} [nucleus]
Evidence (PubMed): 21127500

Step 62
Inputs: TAp73b (tetramer)
Outputs: TAp73b (tetramer) {inactive, form 1}
Location: nucleus
Catalysed by: Cyclin A/CDK1-2
Where:
  Cyclin A/CDK1-2 = complex of CDK1-2, cyclin A (CCNA2)
Evidence (PubMed): 12676926

Step 63
Inputs: TAp73a (tetramer) {form 4} [nucleus]
Outputs: TAp73a (tetramer) {form 2}
Catalysed by: FBXO45
Evidence (PubMed): 19581926

Step 64: Gene expression
Product: FOXO3a
Activators (+): TAp73a (tetramer) {form 4} [nucleus]
Evidence (PubMed): 20564353

Step 65: Gene expression
Product: CDK6
Activators (+): TAp73a (tetramer) {form 4} [nucleus]
Evidence (PubMed): 21459846

Step 66: Gene expression
Product: CLCA2
Activators (+): TAp73b (tetramer) [nucleus]
Evidence (PubMed): 15982302

Step 67
Inputs: TAp73a (tetramer) {form 4}
Outputs: TAp73a (tetramer) {form 1}
Location: nucleus
Catalysed by: PLK1
Where:
  TAp73a (tetramer) {form 1} = complex of 4 TAp73a (TP73) {O-phospho-L-threonine at 27}
Evidence (PubMed): 18174154

Step 68: Gene expression
Product: Cyclin B1 (CCNB1)
Inhibitors (-): TAp73a (tetramer) {form 4} [nucleus] | SP1
Evidence (PubMed): 15737644

Step 69: Gene expression
Product: PTGFB (GDF15)
Activators (+): TAp73a (tetramer) {form 4} [nucleus]
Evidence (PubMed): 12213815, 21459846

Step 70: Gene expression
Product: ADA
Activators (+): the process DNA damage | TAp73b (tetramer) [nucleus]
Evidence (PubMed): 14647469

Step 71: Gene expression
Product: GATA1
Activators (+): TAp73a (tetramer) {form 4} [nucleus]
Evidence (PubMed): 19509292

Step 72: Gene expression
Product: HSF1
Activators (+): dNp73a (tetramer) {form 1} [nucleus]
Evidence (PubMed): 15081420

Step 73: Gene expression
Product: ISG20L1 (AEN)
Activators (+): TAp73b (tetramer) [nucleus]
Evidence (PubMed): 20429933

Step 74: Gene expression
Product: JAK1
Activators (+): TAp73a (tetramer) {form 4} [nucleus]
Evidence (PubMed): 20564353

Step 75
Inputs: TAp73b (tetramer)
Outputs: TAp73b (tetramer) {inactive, form 1}
Location: nucleus
Catalysed by: Cyclin E/CDK2
Where:
  Cyclin E/CDK2 = complex of CDK2, Cyclin E
Evidence (PubMed): 12676926

Step 76: Gene expression
Product: PEA15
Activators (+): TAp73a (tetramer) {form 4} [nucleus]
Evidence (PubMed): 20564353

Step 77: Gene expression
Product: BRCA2
Activators (+): dNp73b (tetramer) [nucleus]
Evidence (PubMed): 19816568

Step 78: Gene expression
Product: TUBA1A
Activators (+): TAp73a (tetramer) {form 4} [nucleus]
Evidence (PubMed): 20564353

Step 79: Gene expression
Product: DEDD
Activators (+): TAp73b (tetramer) [nucleus]
Evidence (PubMed): 21459846

Step 80: Gene expression
Product: JAG2
Activators (+): TAp73a (tetramer) {form 4} [nucleus]
Evidence (PubMed): 12213815

Participating genes (80): ABL1, ADA, AEN, AFP, BAK1, BAX, BBC3, BCL2L11, BIN1, BRCA2, BUB1, BUB3, CASP2, CCNA2, CCNB1, CCNE1, CCNE2, CDK1, CDK2, CDK6, CDKN1A, CHEK1, CLCA2, DCP1B, DEDD, EP300, FAS, FASN, FBXO45, FLOT2, FOXO3, GATA1, GDF15, GRAMD4, HAGH, HEY2, HSF1, IL1RAP, IL4R, ITCH, JAG2, JAK1, KAT5, MAPK11, MAPK14, MDM2, MYC, NDUFS2, NEDD4L, NSG1, NTRK1, PEA15, PFDN5, PIN1, PLK1, PLK3, PLPP1, PML, PRKACB, RACK1, RAD51, RB1, RCHY1, RELA, RNF43, S100A2, SERPINA1, SERPINE1, SFN, SIRT1, SP1, TP53AIP1, TP53I3, TP63, TP73, TUBA1A, UBE4B, WT1, WWOX, YAP1